Possible Homo sapiens genes, matched automatically to the figure's text: MFN2, CGAS, GABARAP, YY1, LCN2

Caption: The functions of the cGAS-STING pathway in PD. Nuclear and mitochondrial DNA leakage, induced by α-synuclein aggregates, ROS, and excessive Mn2+ levels, activates the cGAS pathway. This activation leads to the production of cGAMP, which then triggers STING-dependent signaling. In microglia, the cGAS-STING pathway is activated, and α-synuclein aggregates enhance this response by increasing the expression of STING. This process promotes the release of pro-inflammatory factors. Furthermore, STING can induce the lipidation of GABARAP, which subsequently activates LRRK2. The hyperactivity of LRRK2 limits the lysosomal degradative capacity, resulting in damage to noncanonical autophagy. In astrocytes, STING binds to the transcription factor YY1, effectively trapping it in the cytoplasm. This action derepresses LCN2, a potent pro-senescence effector. As a result, this triggers astrocyte senescence, characterized by cell cycle arrest marked by the upregulation of p16ink4a and p21, disruption of the nuclear envelope evidenced by the loss of lamin B1, and a significant increase in SA-β-gal activity. The activated microglia can also trigger astrocyte reactivity, which jointly exacerbates the death of dopaminergic neurons. LCN2: lipocalin-2; LRRK2: leucine-rich repeat kinase 2; PD: Parkinson’s disease; ROS: reactive oxygen species; SA-β-gal: senescence-associated β-galactosidase; SASP: senescence-associated secretory phenotype. The figure was created with BioRender.com
Paper: The cGAS-STING pathway at the crossroads of neuroimmunology: bridging innate immunity to aging and neurodegeneration. Zheng Wu, et al. Biomark Res. 2026;14(NA). PMC13015178, F9
Pathway figure: Functions of the cGAS-STING pathway in PD
